A lipid-related gene of Homo sapiens (LIPID MAPS Proteome Database).

Function: Acts as a scavenger receptor on macrophages, which specifically binds to OxLDL (oxidized low density lipoprotein), suggesting that it may be involved in pathophysiology such as atherogenesis (By similarity). Induces a strong chemotactic response. Induces calcium mobilization. Binds to CXCR6/Bonzo.
Ptm: Glycosylated.
Similarity: Belongs to the intercrine alpha (chemokine CxC) family.
Subcellular Location: Cell membrane ; Single-pass type I membrane protein . Secreted. Note=Also exists as a soluble form.
Tissue Specificity: Expressed in T-cell areas. Expressed in spleen, lymph nodes, lung, kidney, small intestine and thymus. Weak expression in heart and liver and no expression in brain and bone marrow.
KEGG pathways: Chemokine signaling pathway; Cytokine-cytokine receptor interaction
Reactome pathways: Chemokine receptors bind chemokines; G alpha (i) signalling events
GO function: chemokine activity (ISS); low-density lipoprotein receptor activity (ISS); receptor binding (NAS); scavenger receptor activity (TAS)
GO process: chemotaxis (NAS); lymphocyte chemotaxis (NAS); positive regulation of cell growth (IMP); positive regulation of cell migration (IMP); receptor-mediated endocytosis (NAS); response to cytokine (IDA); response to interferon-gamma (IDA); response to tumor necrosis factor (IDA)
GO component: extracellular region (NAS); extracellular space (IDA); integral component of membrane (NAS); membrane (TAS); plasma membrane (IEA)
Domains: CXC chemokine 16

Together, these records describe CXCL16, chemokine (C-X-C motif) ligand 16 (Homo sapiens).